Axon guidance (SABIO-RK pathway)
Class: Development

1. Ciliary neurotrophic factor receptor alpha + JAK-1 <-> Receptor JAK complex
   enzyme (EC ): Mus musculus Cntfr (O88507), Jak1 (P52332)